L-cysteine biosynthesis VI (reverse transsulfuration)

Organisms with evidence: Escherichia coli str. K-12 substr. MG1655, Klebsiella pneumoniae, Helicobacter pylori 26695, Vibrio cholerae, Bacillus subtilis, Escherichia coli ATCC 25922, Porphyromonas gingivalis, Vibrio harveyi, Arabidopsis thaliana, Streptomyces lavendulae subsp. lavendulae, Saccharomyces cerevisiae, Rattus norvegicus, Homo sapiens, Oryza sativa, Catharanthus roseus
Source: MetaCyc
The source copy stores no step order; order and directions below are inferred from shared metabolites.

Identifier: PWY-I9
Synonyms: methionine to cysteine transsulfuration
Pathway class: L-cysteine Biosynthesis
Sub-pathways: S-adenosyl-L-methionine biosynthesis
Expected taxonomic range: Bacteria

Steps:
1. S-adenosyl-L-homocysteine + H2O => S-ribosyl-L-homocysteine + adenine (EC 3.2.2.9; ADENOSYLHOMOCYSTEINE-NUCLEOSIDASE-RXN)
   enzyme: S-adenosylhomocysteine nucleosidase [Escherichia coli], encoded by mtn (b0159); inhibited by 5'-ethylthioadenosine (competitive), 5'-(methylsulfanyl)formycin, 5'-chloroformycin, S-formycinylhomocysteine, 5'-(methylsulfanyl)tubercidin, 5'-n-propylthioadenosine (competitive), formycin A, S-tubercidinylhomocysteine; located in cytosol
   enzyme: S-adenosylhomocysteine nucleosidase [Klebsiella pneumoniae], encoded by mtnN (Q9R4A1)
   enzyme: adenosylhomocysteine nucleosidase [Helicobacter pylori], encoded by mqnB (HP_0089)
   enzyme: S-adenosylhomocysteine nucleosidase [Vibrio cholerae], encoded by mtnN (VC_2379)
   enzyme: S-adenosylhomocysteine nucleosidase [Bacillus subtilis], encoded by mtnN (BSU27270)
   enzyme: S-adenosylhomocysteine nucleosidase [Escherichia coli ATCC 25922], encoded by mtnN (C3TPS2)
2. S-ribosyl-L-homocysteine => L-homocysteine + autoinducer 2 (EC 4.4.1.21; RIBOSYLHOMOCYSTEINASE-RXN)
   enzyme: S-ribosylhomocysteine lyase [Bacillus subtilis], encoded by luxS (BSU30670); cofactors: Fe2+
   enzyme: S-ribosylhomocysteine lyase [Porphyromonas gingivalis], encoded by luxS (PG_0498); cofactors: Fe2+
   enzyme: S-ribosylhomocysteine lyase [Escherichia coli], encoded by luxS (b2687); located in cytosol
   enzyme: S-ribosylhomocysteine lyase [Vibrio harveyi], encoded by luxS (B0LUE4); cofactors: Fe2+
   enzyme: S-ribosylhomocysteine lyase [Helicobacter pylori], encoded by luxS (HP_0105)
3. L-serine + acetyl-CoA => O-acetyl-L-serine + coenzyme A (EC 2.3.1.30; SERINE-O-ACETTRAN-RXN)
   enzyme: serine acetyltransferase [Escherichia coli], encoded by cysE (b3607); inhibited by glycine (competitive), L-cysteine (competitive), L-alanine, L-serine; located in cytosol
   enzyme: serine acetyltransferase [Arabidopsis thaliana], encoded by SAT1 (At1g55920), SAT1-a (At3g13110)
   enzyme: serine O-acetyltransferase [Streptomyces lavendulae], encoded by dcsE (D2Z028)
   enzyme: serine acetyltransferase [Arabidopsis thaliana], encoded by SAT52 (At5g56760); inhibited by L-cysteine (allosteric)
4. O-acetyl-L-serine + L-homocysteine => L-cystathionine + acetate + H+ (EC 2.5.1.134; RXN-17600)
   enzyme: O-acetylserine-dependent cystathionine beta-synthase, gene not recorded
   follows step 2
5. L-cystathionine + H2O => L-cysteine + 2-oxobutanoate + ammonium (EC 4.4.1.1; RXN-15130)
   enzyme: cystathionine γ-lyase [Saccharomyces cerevisiae], encoded by CYS3 (YAL012W); cofactors: pyridoxal 5'-phosphate
   enzyme: cystathionine γ-lyase [Rattus norvegicus], encoded by Cth (P18757)
   enzyme: cystathionine γ-lyase [Homo sapiens], encoded by CTH (P32929); cofactors: pyridoxal 5'-phosphate
6. ATP + L-methionine + H2O => S-adenosyl-L-methionine + phosphate + diphosphate (EC 2.5.1.6; S-ADENMETSYN-RXN)
   enzyme: methionine adenosyltransferase, gene not recorded; cofactors: Co2+, Mn2+, Mg2+; activated by ammonium, K+; inhibited by GTP, cycloleucine, diphosphate, phosphate, S-adenosyl-L-methionine, ADP, L-ethionine, CTP, triphosphate
   enzyme: methionine adenosyltransferase [Saccharomyces cerevisiae], encoded by sam2 (YDR502C)
   enzyme: methionine adenosyltransferase [Saccharomyces cerevisiae], encoded by sam1 (YLR180W); cofactors: Mg2+, K+; activated by S-adenosyl-L-methionine; inhibited by GTP (competitive), cycloleucine (competitive), diphosphate (competitive), triphosphate (competitive), S-adenosyl-L-methionine, (2S)-2-aminohex-4-ynoate (competitive), trifluoromethionine (competitive), (2S,4Z)-2-aminohex-4-enoate (competitive)
   enzyme: S-adenosylmethionine synthase [Homo sapiens], encoded by MAT2B (MSTP045) + MAT2A (P31153)
   enzyme: methionine adenosyltransferase [Helicobacter pylori], encoded by metK (HP_0197); cofactors: Mg2+
   enzyme: methionine adenosyltransferase [Rattus norvegicus], encoded by Mat1a (P13444); inhibited by diphosphate, S-adenosyl-L-methionine
   enzyme: S-adenosylmethionine synthetase [Homo sapiens], encoded by MAT1A (Q00266)
   enzyme: methionine adenosyltransferase [Arabidopsis thaliana], encoded by SAM1 (At1g02500)
   enzyme: methionine adenosyltransferase [Oryza sativa], encoded by SAMS2 (Os01g0323600)
   enzyme: methionine adenosyltransferase [Escherichia coli], encoded by metK (b2942); cofactors: K+, Mg2+; inhibited by diimidotriphosphate (competitive), adenylyl-imidodiphosphate (competitive), UO2+, phosphate (noncompetitive), diphosphate (noncompetitive), triphosphate (competitive), L-norleucine, S-adenosyl-L-methionine (competitive), 3-(sulfanylcarbamoyl)-L-alanine (competitive); located in cytosol
   enzyme: S-adenosylmethionine synthetase [Bacillus subtilis], encoded by metK (BSU30550); cofactors: Mg2+; activated by K+ (allosteric)
   enzyme: methionine adenosyltransferase [Catharanthus roseus], encoded by SAMS1; located in cytoplasm
7. S-adenosyl-L-methionine + a demethylated methyl donor => S-adenosyl-L-homocysteine + a methylated methyl donor + H+ (EC 2.1.1.-; RXN-7605)
   no enzyme is linked to this step in the database

Genes (22): mtn, mtnN, mqnB, luxS, cysE, SAT1, dcsE, SAT1-a, SAT52, CYS3, Cth, CTH, sam2, sam1, MAT2B, MAT2A, metK, Mat1a, MAT1A, SAM1, SAMS2, SAMS1
